MKS1: pathway-derived functional interactions
Reactome functional interaction network. Organism: Homo sapiens.

MKS1 acts on [activation] GLI1, GLI2, GLI3, SUFU.
MKS1 acts on [catalysis] RAB8A.
MKS1 is acted on by [activation] SEPTIN2.
MKS1 is functionally linked, without direction, to [same complex, shared input] ACTR1A, AKAP9, ALMS1, C2CD3, CDK1, CDK5RAP2, CEP131, CEP135, CEP152, CEP162, CEP164, CEP192, CEP250, CEP290, CEP41, CEP43, CEP57, CEP63, CEP70, CEP72, CEP76, CEP78, CEP83, CEP89, CETN2, CKAP5, CLASP1, CNTRL, CPAP, CSNK1D, CSNK1E, DCTN1, DCTN2, DCTN3, DYNC1H1, DYNC1I2, DYNLL1, FBF1, HAUS1, HAUS2, HAUS3, HAUS4, HAUS5, HAUS6, HAUS7, HAUS8, HSP90AA1, IQCB1, KIF24, MAPRE1, MARK4, NDE1, NEDD1, NEK2, NINL, NPHP1, NPHP4, ODF2, OFD1, PAFAH1B1, PCM1, PCNT, PLK1, PLK4, PPP2R1A, PRKACA, PRKAR2B, RAB11A, RAB3IP, RPGRIP1L, SCLT1, SDCCAG8, SFI1, SSNA1, TTBK2, TUBA1A, TUBA4A, TUBB, TUBB4A, TUBB4B, TUBG1, YWHAE, YWHAG.
MKS1 is functionally linked, without direction, to [same complex] AHI1, B9D1, B9D2, CC2D2A, TCTN1, TCTN2, TCTN3, TMEM216, TMEM67.
MKS1 is functionally linked, without direction, to [same reaction] DYNC2H1, FUZ, IFT122, IFT172, IFT52, IFT57, IFT88, INTU, KIF3A, KIF7, TTC21B.